TFPI2 (tissue factor pathway inhibitor 2)
Signalling relations curated in SPIKE. Organism: Homo sapiens.

Interacts with: SMURF2 (Y2H) [PMID 15231748]; SKIL (Y2H) [PMID 15231748]